# KIZ
Organism: Homo sapiens
Identifier: Q2M2Z5
Protein name: Centrosomal protein kizuna

Regulation collected from pathway and interaction resources:
PLK1 (Serine/threonine-protein kinase PLK1) activates KIZ [NCI-PID, PhosphoSite, SIGNOR, Wang, dbPTM, iPTMnet; PMID 16980960]
Phosphorylation at Thr379 by PLK1 [NCI-PID, PhosphoSite, SIGNOR, dbPTM; PMID 16980960]
Binding partners, no direction known: TACC3 [HuRI, IntAct; PMID 25416956, 32296183]

Intercellular roles and location: intracellular